MNXR171466: reaction in the MetaNetX namespace

Reaction: N(6),N(6),N(6)-trimethyl-L-lysyl(36)-[histone H3] (MNXM1091098) + 2-oxoglutarate (MNXM1368744) + O2 (MNXM735438) = N(6),N(6)-dimethyl-L-lysyl(36)-[histone H3] (MNXM1091316) + formaldehyde (MNXM1364673) + CO2 (MNXM13) + succinate (MNXM25)
Not balanced or not checked.
Compounds:
- N(6),N(6),N(6)-trimethyl-L-lysyl(36)-[histone H3] (MNXM1091098; rheaG:15536)
- 2-oxoglutarate (MNXM1368744; chebi:16810), C5H4O5, charge -2, SMILES O=C([O-])CCC(=O)C(=O)[O-]
- O2 (MNXM735438; chebi:15379), O2, charge 0, SMILES O=O
- N(6),N(6)-dimethyl-L-lysyl(36)-[histone H3] (MNXM1091316; rheaG:9787)
- formaldehyde (MNXM1364673; chebi:16842), CH2O, charge 0, SMILES [H]C([H])=O
- CO2 (MNXM13; chebi:16526), CO2, charge 0, SMILES O=C=O
- succinate (MNXM25; chebi:30031), C4H4O4, charge -2, SMILES O=C([O-])CCC(=O)[O-]

The same reaction in each source database:
- Rhea 60240: N(6),N(6),N(6)-trimethyl-L-lysyl(36)-[histone H3] + 2-oxoglutarate + O2 = N(6),N(6)-dimethyl-L-lysyl(36)-[histone H3] + formaldehyde + succinate + CO2
